Hippo signaling pathway in stem cell biology and cancer
The Hippo signaling pathway in stem cell biology and cancer. Jung-Soon Mo, et al. EMBO Rep. 2014 Jun;15(6):642-656. PMC4197875, Figure 4

In the intestinal stem cells (ISC), the Hippo pathway inhibits YAP activity by phosphorylation and cytosolic retention of YAP. The cytosolic YAP directly binds to β-catenin and subsequently inhibits the canonical Wnt signaling. In Mst1/2−/− intestinal epithelia, loss of Hippo pathway regulation promotes dephosphorylation and nuclear translocation of YAP/β-catenin and induces their target gene expression. Activation of YAP/β-catenin results in the expansion of ISC. However, a controversial role of YAP has been demonstrated in the context of Wnt-induced intestinal regeneration. In YAP−/− intestinal epithelia, hyperactivation of Wnt/β-catenin signaling results in ISC expansion, whereas YAP overexpression represses Wnt/β-catenin signaling, which leads to the loss of ISC and epithelial self-renewal. In this context, YAP functions to inhibit the nuclear translocation of disheveled (Dvl).

Automatic matches of the figure's words to Homo sapiens gene names (unchecked): MST1, CTNNB1, TG
